# Nicotinate-nucleotide adenylyltransferase (Nicotinamide-nucleotide adenylyltransferase, nmnat1, UniProt A1L2U2)

Organism: not recorded
EC: 2.7.7.1, 2.7.7.18

## Reactions catalysed
Adenosine triphosphate + nicotinate β-D-ribonucleotide <=> Pyrophosphate + Nicotinic acid adenine dinucleotide
Pyrophosphate + NAD <=> Adenosine triphosphate + Nicotinamide ribotide